RHEA:40267: (3S)-hydroxyhexadecanedioyl-CoA + NAD(+) = 3-oxohexadecanedioyl-CoA + NADH + H(+)

Left side:
- (3S)-hydroxyhexadecanedioyl-CoA [(3S)-hydroxyhexadecanedioyl-CoA(5−)]: CHEBI:77080; formula C37H59N7O20P3S, charge -5; SMILES CC(C)(COP(=O)([O-])OP(=O)([O-])OC[C@H]1O[C@@H](n2cnc3c(N)ncnc32)[C@H](O)[C@@H]1OP(=O)([O-])[O-])[C@@H](O)C(=O)NCCC(=O)NCCSC(=O)C[C@@H](O)CCCCCCCCCCCCC(=O)[O-]
- NAD(+) [NAD(1−)]: CHEBI:57540; formula C21H26N7O14P2, charge -1; SMILES NC(=O)c1ccc[n+]([C@@H]2O[C@H](COP(=O)([O-])OP(=O)([O-])OC[C@H]3O[C@@H](n4cnc5c(N)ncnc54)[C@H](O)[C@@H]3O)[C@@H](O)[C@H]2O)c1
Right side:
- 3-oxohexadecanedioyl-CoA [3-oxohexadecanedioyl-CoA(5−)]: CHEBI:77081; formula C37H57N7O20P3S, charge -5; SMILES CC(C)(COP(=O)([O-])OP(=O)([O-])OC[C@H]1O[C@@H](n2cnc3c(N)ncnc32)[C@H](O)[C@@H]1OP(=O)([O-])[O-])[C@@H](O)C(=O)NCCC(=O)NCCSC(=O)CC(=O)CCCCCCCCCCCCC(=O)[O-]
- NADH [NADH(2−)]: CHEBI:57945; formula C21H27N7O14P2, charge -2; SMILES NC(=O)C1=CN([C@@H]2O[C@H](COP(=O)([O-])OP(=O)([O-])OC[C@H]3O[C@@H](n4cnc5c(N)ncnc54)[C@H](O)[C@@H]3O)[C@@H](O)[C@H]2O)C=CC1
- H(+) [hydron]: CHEBI:15378; formula H, charge 1; SMILES [H+]
Reaction SMILES (left to right): CC(C)(COP(=O)([O-])OP(=O)([O-])OC[C@H]1O[C@@H](N2C=NC3=C2N=CN=C3N)[C@H](O)[C@@H]1OP(=O)([O-])[O-])[C@@H](O)C(=O)NCCC(=O)NCCSC(=O)C[C@@H](O)CCCCCCCCCCCCC(=O)[O-].NC(=O)C1=CC=C[N+]([C@@H]2O[C@H](COP(=O)([O-])OP(=O)([O-])OC[C@H]3O[C@@H](N4C=NC5=C4N=CN=C5N)[C@H](O)[C@@H]3O)[C@@H](O)[C@H]2O)=C1>>CC(C)(COP(=O)([O-])OP(=O)([O-])OC[C@H]1O[C@@H](N2C=NC3=C2N=CN=C3N)[C@H](O)[C@@H]1OP(=O)([O-])[O-])[C@@H](O)C(=O)NCCC(=O)NCCSC(=O)CC(=O)CCCCCCCCCCCCC(=O)[O-].NC(=O)C1=CN([C@@H]2O[C@H](COP(=O)([O-])OP(=O)([O-])OC[C@H]3O[C@@H](N4C=NC5=C4N=CN=C5N)[C@H](O)[C@@H]3O)[C@@H](O)[C@H]2O)C=CC1.[H+]
Status: approved, chemically balanced.

Enzymes curated in Swiss-Prot (6 proteins, 6 organisms):
- Homo sapiens (Human): EHHADH, Peroxisomal bifunctional enzyme (Q08426; physiological direction left-to-right; experimental; PMID:15060085)
- Cavia porcellus (Guinea pig): EHHADH, Peroxisomal bifunctional enzyme (P55100; physiological direction left-to-right; by similarity)
- Danio rerio (Zebrafish) (Brachydanio rerio): ehhadh, Peroxisomal bifunctional enzyme (Q6NYL3; physiological direction left-to-right; by similarity)
- Mus musculus (Mouse): Ehhadh, Peroxisomal bifunctional enzyme (Q9DBM2; physiological direction left-to-right; by similarity)
- Pongo abelii (Sumatran orangutan) (Pongo pygmaeus abelii): EHHADH, Peroxisomal bifunctional enzyme (Q5R5M8; physiological direction left-to-right; by similarity)
- Rattus norvegicus (Rat): Ehhadh, Peroxisomal bifunctional enzyme (P07896; physiological direction left-to-right; by similarity)

Literature: PMID:15060085
